RHEA:56108: isoflavone 2'-hydroxylase

Enzyme classification: EC 1.14.14.90, isoflavone 2'-hydroxylase
Equation: genistein + reduced [NADPH--hemoprotein reductase] + O2 = 2'-hydroxygenistein + oxidized [NADPH--hemoprotein reductase] + H2O + H(+)
Left side:
- genistein [genistein(1−)]: CHEBI:74224; formula C15H9O5, charge -1; SMILES O=c1c(-c2ccc(O)cc2)coc2cc([O-])cc(O)c12
- reduced [NADPH--hemoprotein reductase]: GENERIC:11964; reactive part FMNH2 (CHEBI:57618)
- O2 [dioxygen]: CHEBI:15379; formula O2, charge 0; SMILES O=O
Right side:
- 2'-hydroxygenistein [2'-hydroxygenistein(1−)]: CHEBI:140306; formula C15H9O6, charge -1; SMILES O=c1c(-c2ccc(O)cc2O)coc2cc([O-])cc(O)c12
- oxidized [NADPH--hemoprotein reductase]: GENERIC:11965; reactive part FMN (CHEBI:58210)
- H2O [water]: CHEBI:15377; formula H2O, charge 0; SMILES O
- H(+) [hydron]: CHEBI:15378; formula H, charge 1; SMILES [H+]
Reaction SMILES (left to right): O=C1C(C2=CC=C(O)C=C2)=COC2=C1C(O)=CC([O-])=C2.CC1=C(C)C=C2C(=C1)NC1=C(NC(=O)NC1=O)N2C[C@H](O)[C@H](O)[C@H](O)COP(=O)([O-])[O-].O=O>>O=C1C2=C(O)C=C([O-])C=C2O/C=C\1C1=C(O)C=C(O)C=C1.CC1=C(C)C=C2C(=C1)/N=C1/C(=O)[N-]C(=O)N=C1N2C[C@H](O)[C@H](O)[C@H](O)COP(=O)([O-])[O-].[H]O[H].[H+]
Status: approved, chemically balanced.
Gene Ontology function: GO:0033773 isoflavone 2'-hydroxylase activity
Cross-references: MetaCyc RXN-7141; KEGG R06607
Specific form of: a 2'-unsubstituted isoflavone + reduced [NADPH--hemoprotein reductase] + O2 = a 2'-hydroxyisoflavone + oxidized [NADPH--hemoprotein reductase] + H2O + H(+) (RHEA:18849)

Literature: PMID:9790908
